Organism: Homo sapiens

Subunits:
Methylosome subunit pICln (CLNS1A, UniProt P54105). The interaction with Sm proteins inhibits their assembly on U RNA and interferes with snRNP biogenesis. Inhibits the binding of survival motor neuron protein (SMN) to Sm proteins. May participate in cellular volume control by activation of a swelling-induced chloride conductance pathway
Protein arginine N-methyltransferase 5 (PRMT5, UniProt O14744), EC 2.1.1.-; 2.1.1.125. Arginine methyltransferase that can both catalyze the formation of omega-N monomethylarginine (MMA) and symmetrical dimethylarginine (sDMA), with a preference for the formation of MMA. Specifically mediates the symmetrical dimethylation of arginine residues in the small nuclear ribonucleoproteins Sm D1 (SNRPD1) and Sm D3 (SNRPD3); such methylation being required for the assembly and biogenesis of snRNP core particles. Methylates SUPT5H. Mono- and dimethylates arginine residues of myelin basic protein (MBP) in vitro. Plays a role in the assembly of snRNP core particles. May play a role in cytokine-activated transduction pathways. Negatively regulates cyclin E1 promoter activity and cellular proliferation. May regulate the SUPT5H transcriptional elongation properties. May be part of a pathway that is connected to a chloride current, possibly through cytoskeletal rearrangement. Methylates histone H2A and H4 'Arg-3' during germ cell development. Methylates histone H3 'Arg-8', which may repress transcription. Methylates the Piwi proteins (PIWIL1, PIWIL2 and PIWIL4), methylation of Piwi proteins being required for the interaction with Tudor domain-containing proteins and subsequent localization to the meiotic nuage. Methylates RPS10. Attenuates EGF signaling through the MAPK1/MAPK3 pathway acting at 2 levels. First, monomethylates EGFR; this enhances EGFR 'Tyr-1197' phosphorylation and PTPN6 recruitment, eventually leading to reduced SOS1 phosphorylation. Second, methylates RAF1 and probably BRAF, hence destabilizing these 2 signaling proteins and reducing their catalytic activity. Required for induction of E-selectin and VCAM-1, on the endothelial cells surface at sites of inflammation. Methylates HOXA9. Methylates and regulates SRGAP2 which is involved in cell migration and differentiation.
Methylosome protein 50 (WDR77, UniProt Q9BQA1). Non-catalytic component of the 20S PRMT5-containing methyltransferase complex, which modifies specific arginines to dimethylarginines in several spliceosomal Sm proteins and histones. This modification targets Sm proteins to the survival of motor neurons (SMN) complex for assembly into small nuclear ribonucleoprotein core particles. Might play a role in transcription regulation. The 20S PRMT5-containing methyltransferase complex also methylates the Piwi proteins (PIWIL1, PIWIL2 and PIWIL4), methylation of Piwi proteins being required for the interaction with Tudor domain-containing proteins and subsequent localization to the meiotic nuage.

Enzyme or complex: AR coactivator complex